Relations of Homo sapiens CEBPD in Comparative Toxicogenomics Database, through Pathway Commons
This database curates links between chemicals and genes. Its gene-to-gene pairs are inferred by rule, often only because both genes are linked to the same chemical, so the cited papers may not show a direct effect.

CEBPD controls expression of EDN1 [PMID 24376792].
CEBPD has its expression controlled by GPER1 [PMID 19153601]; NOG [PMID 27188386]; PGR [PMID 21130152]; PPARA [PMID 19710929]; PPARG [PMID 16197558]; TGFB1 [PMID 30165855].
CEBPD has its state changed by AGL [PMID 24376792, 24700805]; AHR [PMID 8738555, 24376792]; DEK [PMID 24376792, 28558019]; ESR1 [PMID 24376792, 31520823]; FAM66C [PMID 24376792, 34418280]; FGF21 [PMID 15902306, 24376792]; G3BP1 [PMID 24376792, 35945655]; HNF1B [PMID 24376792, 32623698]; IGF1 [PMID 24376792, 29330302]; INS [PMID 3511099, 7956951, 8725009, 8895337, 9589670, 11162573 and 20 more]; KCND2 [PMID 24376792, 34418280]; LPL [PMID 20628023, 24376792]; MIR23B [PMID 24376792, 34418280]; NAT2 [PMID 24376792]; NR0B2 [PMID 22062806, 24376792]; NR1I2 [PMID 24204015, 24376792, 26616219]; NUPR1 [PMID 16822955, 24376792]; PKM [PMID 22574221, 24376792]; PON2 [PMID 16185677, 24376792]; PPARA [PMID 20404010, 24376792]; PPARG [PMID 24376792, 32623698]; RBP4 [PMID 24376792, 31228551]; RETN [PMID 14671216, 24376792]; RNASEL [PMID 24376792, 24651439]; SGK2 [PMID 24204015, 24376792].
CEBPD has its state changed by SLC2A1 [PMID 21265952, 23615963, 24376792]; SLC5A1 [PMID 23927891, 24376792]; TNF [PMID 7956951, 20943792, 24376792]; YWHAZ [PMID 24376792, 35945655].
CEBPD is affected by (-)-epigallocatechin 3-gallate [PMID 22079256]; 1-nitropyrene [PMID 19041380]; 17alpha-ethynylestradiol [PMID 20170705, 25064622]; 17beta-estradiol [PMID 14699072, 16474171, 19153601, 20660070, 21980073, 29458080 and 1 more]; 17beta-hydroxy-5alpha-androstan-3-one [PMID 29581250]; 2,2',4,4'-Tetrabromodiphenyl ether [PMID 19095052]; 2,3,7,8-tetrachlorodibenzodioxine [PMID 14505802, 17101203, 17407152, 20106945, 21632981, 21889950 and 4 more]; 5-aza-2'-deoxycytidine [PMID 17234736]; Arsenic Trioxide [PMID 15894607, 26705709]; Delta(9)-tetrahydrocannabinol [PMID 29408467, 32103029]; Enterolactone [PMID 19167446]; Glucose [PMID 24376792]; Manganese [PMID 17175027]; Mercury [PMID 19937285]; N(alpha)-methyl-L-tryptophan [PMID 31054353]; N,N,N',N'-tetrakis(2-pyridylmethyl)ethylenediamine [PMID 12756304]; N-benzyloxycarbonyl-L-leucyl-L-leucyl-L-leucinal [PMID 11779194]; Niacin [PMID 19131065]; Nicotinic acid [PMID 19131065]; Resveratrol [PMID 15280659, 19371625, 25905778]; SB 203580 [PMID 24376792]; Silver [PMID 28959546]; U0126 [PMID 24376792]; afimoxifene [PMID 19153601]; all-trans-retinoic acid [PMID 12969142, 15498508, 15894607, 20530235, 23830798].
CEBPD is affected by alpha-naphthoflavone [PMID 21652769]; anthra[1,9-cd]pyrazol-6(2H)-one [PMID 24376792]; benzo[a]pyrene [PMID 21569818, 22316170]; bisphenol A [PMID 16474171, 20170705, 25181051, 26364221, 30245210, 32156529 and 3 more]; bisphenol F [PMID 31601247]; calcitriol [PMID 21592394]; chloropicrin [PMID 26352163]; ciglitazone [PMID 16197558]; ciprofloxacin [PMID 11052920]; cisplatin [PMID 19561079, 27392435]; coumestrol [PMID 19167446]; cyclosporin A [PMID 22147139, 25562108]; cytarabine [PMID 21198554]; diethylstilbestrol [PMID 19371625, 36621641]; dioxygen [PMID 17175027, 26516004]; dorsomorphin [PMID 27188386]; doxorubicin [PMID 29803840, 32289291]; ethanol [PMID 29432896]; formaldehyde [PMID 20655997]; fulvestrant [PMID 31601247]; genistein [PMID 16474171, 19371625]; hydrogen peroxide [PMID 20044591]; isoflavones [PMID 17374662]; ivermectin [PMID 32959892]; kojic acid [PMID 16595896].
CEBPD is affected by lactacystin [PMID 11779194]; lead(0) [PMID 28903495]; lithium chloride [PMID 23527032]; manganese(II) chloride [PMID 17175027]; mercury dibromide [PMID 27188386]; methylmercury chloride [PMID 28001369, 31378766]; methylparaben [PMID 31745603]; nickel atom [PMID 24768652]; nickel dichloride [PMID 17312168]; panobinostat [PMID 26272509, 27188386]; paracetamol [PMID 21420995]; phenylmercury acetate [PMID 26272509, 27188386]; pirinixic acid [PMID 19710929]; poly(ethylene glycol) [PMID 24888373]; polychlorobiphenyl [PMID 16474171]; pomalidomide [PMID 15292067]; potassium chromate [PMID 22079256]; progesterone [PMID 18037150, 20660070, 20726854, 21795739]; quercetin [PMID 11779194]; quinomethionate [PMID 15387888]; reactive oxygen species [PMID 25800948]; sorafenib [PMID 26172295]; sulforaphane [PMID 31838189]; tamibarotene [PMID 15498508]; temozolomide [PMID 31758290].
CEBPD is affected by testosterone [PMID 21592394]; trichostatin A [PMID 24935251, 26272509, 27188386]; triclosan [PMID 30510588]; valproic acid [PMID 23179753, 24383497, 25716160, 26272509, 27188386, 29154799]; vorinostat [PMID 26272509, 27188386]; zearalenone [PMID 19371625]; zinc sulfate [PMID 12756304, 17074742]; zoledronic acid [PMID 24714768].
CEBPD is in a complex with EDN1; GADD45G.